JAK inhibition and immune regulation by the JAK pathway
The Network of Inflammatory Mechanisms in Lupus Nephritis. Yuji Nozaki. Front Med (Lausanne). 2020;7:591724. PMC7677583, F1

JAK inhibition and immune regulation by the JAK pathway. The inhibition of JAK3 would affect the signaling mediated by only the common gamma chain-associated cytokine receptors (IL-2R, IL-4R, IL-9R, and IL-21R) and regulate T-cell, NK cell, and B-cell function. JAK2 or Tyk2 inhibition would influence multiple cytokine receptor signaling pathways. CNTFR, ciliary neurotrophic factor receptor; EPO, erythropoietin; GH, growth hormone; GM-CSF, granulocyte macrophage colony-stimulating factor; IFN, interferon; IL, interleukin; NK, natural killer; PRL, prolactin receptor; TPO, thrombopoietin.

Automatic matches of the figure's words to Homo sapiens gene names (unchecked): EPOR, PRLR, GHR, IL7R, IL4R, IL21R, IL23R, TYK2, JAK2, JAK1, JAK3
